# T-complex protein 1 subunit alpha
KEGG ortholog K09493
Symbol: CCT1, TCP1

Diseases
  Brain malformations and seizures by impaired function of TRiC (H02843)

Functional classification
  KEGG Orthology (KO) > Brite Hierarchies > Protein families: genetic information processing > Chaperones and folding catalysts
  KEGG Orthology (KO) > Brite Hierarchies > Protein families: signaling and cellular processes > Cilium and associated proteins
  KEGG Orthology (KO) > Brite Hierarchies > Protein families: signaling and cellular processes > Exosome
  Chaperones and folding catalysts > Heat shock proteins > HSP60 / Chaperonin
  Cilium and associated proteins > Primary cilia and associated proteins > BBS-CCT complex
  Exosome > Exosomal proteins > Exosomal proteins of haemopoietic cells  (B-cell, T-cell, DC-cell, reticulocyte, and mast cell)
  Exosome > Exosomal proteins > Exosomal proteins of colorectal cancer cells
  Exosome > Exosomal proteins > Exosomal proteins of bladder cancer cells

Genes in model organisms
  Homo sapiens (human): TCP1
  Mus musculus (house mouse): Tcp1
  Drosophila melanogaster (fruit fly): CCT1
  Caenorhabditis elegans (nematode): cct-1
  Saccharomyces cerevisiae (budding yeast): TCP1
  Arabidopsis thaliana (thale cress): TCP-1
  Rattus norvegicus (rat): Tcp1
  Danio rerio (zebrafish): tcp1
  Schizosaccharomyces pombe (fission yeast): cct1
  Oryza sativa japonica (Japanese rice): 4336600

References
  Seo S et al. BBS6, BBS10, and BBS12 form a complex with CCT/TRiC family chaperonins and mediate BBSome assembly. Proc Natl Acad Sci U S A 107:1488-93 (2010) doi:10.1073/pnas.0910268107
